Organism: Pseudomonas aeruginosa PAO1
Location: Cytoplasmic
General function: biosynthetic process
Specific function: hydrolase activity, acting on ester bonds

Gene Ontology
Function: hydrolase activity, acting on ester bonds
Process: biosynthetic process

Protein: hypothetical protein (PA1219)